(6E)-8-Hydroxylinalool
KEGG compound C04433
Also called: (E)-3,7-Dimethylocta-1,6-diene-3,8-diol

Properties:
Formula: C10H18O2
Exact mass: 170.1307
Mol weight: 170.25

Reactions:
Linalool + [Reduced NADPH---hemoprotein reductase] + Oxygen <=> (6E)-8-Hydroxylinalool + [Oxidized NADPH---hemoprotein reductase] + H2O (R04366, EC 1.14.14.84)
(+)-Linalool + [Reduced NADPH---hemoprotein reductase] + Oxygen <=> (6E)-8-Hydroxylinalool + [Oxidized NADPH---hemoprotein reductase] + H2O (R09922, EC 1.14.14.84)
(-)-Linalool + [Reduced NADPH---hemoprotein reductase] + Oxygen <=> (6E)-8-Hydroxylinalool + [Oxidized NADPH---hemoprotein reductase] + H2O (R09923, EC 1.14.14.84)
(6E)-8-Hydroxylinalool + [Reduced NADPH---hemoprotein reductase] + Oxygen <=> (6E)-8-Oxolinalool + [Oxidized NADPH---hemoprotein reductase] + 2 H2O (R09924, EC 1.14.14.84)

Pathways:
Monoterpenoid biosynthesis (map00902)
Biosynthesis of secondary metabolites (map01110)

Classification:
Lipids > FA  Fatty acyls > FA05 Fatty alcohols
Lipids > PR  Prenol lipids > PR01 Isoprenoids > PR0102 C10 isoprenoids (monoterpenes) > PR010201 Acyclic monoterpenoids

Cross-references:
PubChem: 7064
ChEBI: 15662
LIPIDMAPS: LMFA05000099
NIKKAJI: J487.697K
